CCL2 (Homo sapiens): relations recorded in Comparative Toxicogenomics Database (part 2 of 2)
Pathway Commons computed the links between genes from records about chemicals. Many just mean that two genes share a chemical or a treatment in the cited papers.

CCL2 is affected by 3,3',4,4',5-pentachlorobiphenyl [PMID 19265715, 19692669, 20959002, 22262711, 22521609, 24378064 and 5 more]; 3-isobutyl-1-methyl-7H-xanthine [PMID 16997883, 28628672]; 3-methylcholanthrene [PMID 20713471, 23397585]; 4',5,7-Trimethoxyflavone [PMID 24134915]; 4'-hydroxydiclofenac [PMID 24104198]; 4,4'-sulfonyldiphenol [PMID 25912373, 28628672, 31601247]; 4-(N-nitrosomethylamino)-1-(3-pyridyl)butan-1-one [PMID 15762874]; 4-(ethoxymethylene)-2-phenyloxazol-5-one [PMID 15585374, 17374397, 19647056, 21404309]; 4-methylhistamine [PMID 17507084]; 6-propyl-2-thiouracil [PMID 23397585]; 7,12-dimethyltetraphene [PMID 36416909]; 7,9-dihydro-1H-purine-2,6,8(3H)-trione [PMID 19158351]; 7-ketocholesterol [PMID 24895526]; 7alpha-hydroxycholesterol [PMID 24802026]; 8-Br-cAMP [PMID 11230753, 16997883]; 9-cis-retinoic acid [PMID 21268089]; 9-hydroxycanthin-6-one [PMID 29225138]; Adenosine, cyclic 3',5'-[hydrogen [p(s)]-phosphorothioate] [PMID 11342529]; Anemoside B4 [PMID 36084722]; Angiotensin II [PMID 38230784]; Archazolid B [PMID 25218289]; Arsenic [PMID 12928151]; Arsenic Trioxide [PMID 15761015, 15894607, 18231732, 19828696, 20458559, 22422340 and 3 more]; BAY11-7085 [PMID 16705055]; Bardoxolone methyl [PMID 35724838].
CCL2 is affected by Benzethonium [PMID 20116850]; Bisphenol A diglycidyl ether [PMID 15698426]; Bucillamine [PMID 19800902]; CGP 52608 [PMID 28238834]; Calcimycin [PMID 30254419]; Calphostin C [PMID 11961005]; Chitosamine [PMID 18080321, 18949387, 19020780]; Clonidine [PMID 12107048]; Copper [PMID 20931265, 24690739, 31162603]; Dasatinib [PMID 17962511, 32512068]; Dulaglutide [PMID 32004530]; Eicosapentaenoic Acid [PMID 15698426]; FREE Fe [PMID 20368581]; Fluridone [PMID 24211328]; GW 501516 [PMID 21966476, 23737761]; GW 7647 [PMID 21268089]; Gingerenone A [PMID 28513976]; Glucosamine [PMID 18080321, 18949387, 19020780]; Glucose [PMID 16143069, 16600694, 17178593, 17607302, 17655880, 17665966 and 12 more]; HU-308 [PMID 34537380]; Iron [PMID 20368581]; Isoangustone A [PMID 21367880]; L-ascorbic acid [PMID 19932582]; LY 364947 [PMID 21367880]; LY294002 [PMID 16794257, 19446813].
CCL2 is affected by Lactic Acid [PMID 36416909]; Methylbenzethonium chloride [PMID 20116850]; Monobutylphthalate [PMID 32015430]; N(alpha)-methyl-L-tryptophan [PMID 22595364, 31054353]; N,N,N',N'-tetrakis(2-pyridylmethyl)ethylenediamine [PMID 19013360]; N-[2-(4-bromocinnamylamino)ethyl]isoquinoline-5-sulfonamide [PMID 11342529]; N-acetyl-L-cysteine [PMID 15139008, 17529908, 19158351, 26683377, 33146789, 35065218]; N-benzyloxycarbonyl-L-leucyl-L-leucyl-L-leucinal [PMID 11230753, 11698246, 15139008]; N-ethyl-5'-carboxamidoadenosine [PMID 17696452]; N-tosyl-L-phenylalanyl chloromethyl ketone [PMID 12016129, 15139008, 16600694]; NS-398 [PMID 11230753, 18096868]; NSC 23766 [PMID 36009428]; Niacin [PMID 18550065, 19420110]; Nicotinic acid [PMID 18550065, 19420110]; Nonidet P-40 [PMID 26552463]; Nonylphenol [PMID 10614622, 36416909]; PD 168393 [PMID 21967610]; PF-956980 [PMID 23968543]; Pachymic acid [PMID 28578904]; Pentoxifylline [PMID 18617301]; Platelet Activating Factor [PMID 15149885]; Proscillaridin [PMID 20116850]; Resveratrol [PMID 10910059, 16212921, 17191021, 18291098, 19279313, 19293636 and 21 more]; Rosiglitazone [PMID 20847119, 21268089, 32613381]; S-(1,2-dichlorovinyl)-L-cysteine [PMID 35811015].
CCL2 is affected by SB 203580 [PMID 10919993, 12016129, 16143069, 17655880, 18645721, 19020780 and 7 more]; SB-202190 [PMID 18645721]; SR 144528 [PMID 10218491]; Salinomycin [PMID 19682730]; Salmeterol xinafoate [PMID 15531761]; Selenium [PMID 16143069, 21481475]; Silver [PMID 27021274]; Sodium oleate [PMID 32613381]; Tiopronin [PMID 19800902]; Tiron [PMID 22915474]; Tolmetin glucuronide [PMID 24104198]; Tungsten carbide [PMID 18078969]; U0126 [PMID 12016129, 20050970, 23661232, 24104198, 26641773, 32512068]; Vincristine [PMID 20624997, 23649840]; Zinc deficiency [PMID 18215484, 20427734, 21035309]; acetaldehyde [PMID 17050345]; acetoacetic acid [PMID 17665966]; acetylsalicylic acid [PMID 15136050, 16600694, 24211328]; acrylonitrile [PMID 16173056]; acteoside [PMID 21756928, 21967610]; actinomycin D [PMID 15531761, 16705055]; acyclovir [PMID 36416909]; aflatoxin B1 [PMID 19770486, 27153756, 32234424]; albendazole [PMID 20116850]; alclometasone dipropionate [PMID 20116850].
CCL2 is affected by aldehyde [PMID 25014914]; alexidine [PMID 20116850]; all-trans-retinoic acid [PMID 12431242, 12969142, 15894607, 16054129, 16412693, 17118196 and 6 more]; all-trans-retinol [PMID 16988133]; allopurinol [PMID 19158351, 26641773]; alloxan [PMID 18949387]; alloxanthine [PMID 26641773]; allyl alcohol [PMID 21907259]; alpha-naphthoflavone [PMID 22262711]; aluminium hydroxide [PMID 18390722]; aluminium oxide [PMID 17618502]; amiloride [PMID 12107048]; amiodarone [PMID 19225199, 23397585]; amitrole [PMID 23397585]; amprenavir [PMID 17668557]; anagliptin [PMID 31586451]; andrographolide [PMID 35724838]; anthra[1,9-cd]pyrazol-6(2H)-one [PMID 20712904, 26641773, 26862037]; antimycin A [PMID 20116850]; apigenin [PMID 24134915]; apocynin [PMID 16845898, 19158351, 22414048]; aripiprazole [PMID 31476115]; aristolochic acids [PMID 21453692]; arsenite(3-) [PMID 16085347, 31646340]; asbestos [PMID 22398240].
CCL2 is affected by aspalathin [PMID 25338943]; atazanavir sulfate [PMID 17668557]; atorvastatin [PMID 12117737]; azathioprine [PMID 36416909]; baricitinib [PMID 23968543]; bathocuproine disulfonic acid [PMID 11006087]; beclomethasone [PMID 20116850]; benzene [PMID 21843810, 36416909]; benzene-1,2,4-triol [PMID 17572062]; benzo[a]pyrene [PMID 19770486, 20064835, 20713471, 22316170, 27901495, 28351761 and 1 more]; benzo[a]pyrene diol epoxide I [PMID 20382639]; benzofurans [PMID 30696844]; benzoic acid [PMID 36416909]; berberine [PMID 16391493]; betamethasone [PMID 20116850]; bezafibrate [PMID 32613381]; bicalutamide [PMID 16317058]; bis(2-chloroethyl) sulfide [PMID 9187966, 17720292, 29935281, 33491125]; bisoprolol [PMID 19840533]; bisphenol A [PMID 10614622, 19490990, 25181051, 25333893, 25912373, 27145005 and 13 more]; boron nitride [PMID 30644070]; bortezomib [PMID 20471514]; budesonide [PMID 20116850]; butanal [PMID 26079696]; butyric acid [PMID 17928716, 37414240].
CCL2 is affected by cadmium atom [PMID 21481475, 31646340, 35301059]; cadmium dichloride [PMID 23397585, 26809137, 35650140, 36416909]; cadmium selenide [PMID 22342292]; calcitriol [PMID 18379402, 26485663]; camptothecin [PMID 20116850]; cannabidiol [PMID 31250491, 34740670]; cannabinoid [PMID 31250491]; capsaicin [PMID 30244119]; carmustine [PMID 15980968, 17522861]; catechol [PMID 17572062]; cathelicidin [PMID 18949387]; cephaeline [PMID 20116850]; ceric oxide [PMID 29792201]; cerivastatin [PMID 12117737]; chelator [PMID 31162603]; chlorambucil [PMID 36416909]; chlorobenzene [PMID 17993253, 18514500, 18645721, 19800902]; chloroform [PMID 21907259]; chloroquine [PMID 15139008, 29772762]; chlorothalonil [PMID 32289622]; choline [PMID 17616785, 30116142]; chondroitin sulfate; chromium(3+) trichloride [PMID 17665966, 23629852]; chromium(6+) [PMID 30690063]; chrysin 5,7-dimethyl ether [PMID 24134915].
CCL2 is affected by cilostazol [PMID 19967051]; cimetidine [PMID 12107048]; cisplatin [PMID 15701814, 15814532, 20702592, 26546572, 27392435, 27594783 and 2 more]; citric acid [PMID 27021274]; clobenpropit [PMID 17507084]; clofibrate [PMID 16600694, 19132243]; cobalt atom [PMID 18078969, 19132727, 22173130]; cobalt dichloride [PMID 14652683, 19376846, 21110705, 23629852]; cocaine [PMID 10065903]; codeine [PMID 17441793]; copper(II) oxide [PMID 28705761]; copper(II) sulfate [PMID 24225134]; cortisol [PMID 20116850]; cremastranone [PMID 24752613]; crocidolite asbestos [PMID 10923243, 19041333, 23634900, 23917077, 24160326, 25757056 and 1 more]; crotonaldehyde [PMID 20471460]; curcumin [PMID 17198877, 17666914, 19152916, 23452621, 33952798]; cycloheximide [PMID 21146893, 22121136]; cyclophosphamide [PMID 36416909]; cyclosporin A [PMID 22147139, 25051504, 27989131, 36416909]; daunorubicin [PMID 20116850]; deferiprone [PMID 14576080]; deoxynivalenol [PMID 15371230, 15681167, 22846391, 22968694, 23688591, 24793808]; dequalinium [PMID 20116850]; dexamethasone [PMID 15187150, 16997883, 18234956, 19255438, 19853017, 20002897 and 5 more].
CCL2 is affected by dextromethorphan [PMID 32871113]; diallyl trisulfide [PMID 34848446, 34995734]; dibenziodolium [PMID 14576080, 16600694, 17668557]; dibutyl phthalate [PMID 21266533, 35397443]; dichlorine [PMID 35065218]; dichromium trioxide [PMID 24885771]; diclofenac [PMID 24104198]; dienogest [PMID 22014880]; digitoxigenin [PMID 20116850]; digitoxin [PMID 19446813]; digoxigenin [PMID 20116850]; digoxin [PMID 20116850]; dimethoate [PMID 23397585]; dimethyl fumarate [PMID 26683377]; dimethyl sulfoxide [PMID 14576080, 17529908, 21878375, 26860701]; dimethylarsinous acid [PMID 16507463]; diminazene diaceturate [PMID 26862037]; dinitrogen [PMID 30711708]; dioxygen [PMID 10781441, 14652683, 18436887, 18941502, 20412331, 22535284 and 7 more]; disulfiram [PMID 24690739, 32712770]; dobutamine [PMID 12818967]; docosahexaenoic acid [PMID 15698426]; dorsomorphin [PMID 27188386]; doxorubicin [PMID 12908082, 29803840, 29959987, 30261314]; efavirenz [PMID 21619898].
CCL2 is affected by ellagic acid [PMID 20816778]; emetine [PMID 20116850]; enalapril [PMID 28973481]; entinostat [PMID 27188386]; enzacamene [PMID 23397585]; ergosta-4,6,8(14),22-tetraen-3-one [PMID 28578904]; eriodictyol [PMID 20438634]; erlotinib hydrochloride [PMID 27738319]; ethanol [PMID 22173916, 26014148, 28935932, 29317476, 30098312, 31954762 and 1 more]; ethylene glycol [PMID 21907259, 27018375, 34468068, 37244400]; ethylisopropylamiloride [PMID 12107048]; eugenol [PMID 15585374, 17374397, 17936526]; euxanthone [PMID 34655103]; febuxostat [PMID 26641773]; fenbendazole [PMID 20116850]; fenofibrate [PMID 16600694, 19132243, 32613381]; fenvalerate [PMID 23397585]; ferric oxide [PMID 24885771]; flavone [PMID 23782265]; fludrocortisone [PMID 20116850]; fluticasone [PMID 15531761]; folic acid [PMID 16491109, 16845898, 19152916, 22975265, 24657277, 29380373 and 1 more]; formaldehyde [PMID 21907259, 23649840, 36416909]; fructose [PMID 17133782, 19158351, 23968387, 31655124]; fullerene [PMID 22342292].
CCL2 is affected by fulvestrant [PMID 10614622, 17006379, 31217279, 31646340]; gadodiamide [PMID 20938346, 20959327]; garcinol [PMID 22748497]; gefitinib [PMID 33248157]; gemcitabine [PMID 20531411]; genistein [PMID 11342529, 20816778, 23452621, 36416909]; glutathione [PMID 10919993]; glycerol [PMID 36416909]; gold molecular entity [PMID 30096344]; gossypol [PMID 19825521]; harmaline [PMID 12107048]; hesperetin [PMID 24707119]; heterocyclic compound [PMID 26683377]; hexadecanoic acid [PMID 32613381]; histamine; homocysteine [PMID 11356643, 16845898]; hydrogen peroxide [PMID 9292787, 11961005, 12419474, 16143069, 17529908, 18303122 and 6 more]; hydrolysable tannin [PMID 15976037]; hydroquinone [PMID 17572062, 20946948, 22302391, 22465845]; hydroxychloroquine [PMID 15139008]; ibuprofen [PMID 11230753, 17070997]; imatinib methanesulfonate [PMID 21935477]; imiquimod [PMID 34740670]; indinavir [PMID 17668557]; indometacin [PMID 11230753, 21913898, 28628672].
CCL2 is affected by indoxyl sulfate [PMID 22056374]; iodoacetic acid [PMID 23397585]; ionomycin [PMID 17572062, 17685462]; iron(III) citrate [PMID 29959986]; isoeugenol [PMID 20488241]; kaempferol [PMID 20438634]; ketoconazole [PMID 16784723]; lanatoside C [PMID 20116850]; leptomycin B [PMID 21967610]; lidocaine [PMID 14570645]; linoleic acid [PMID 16305726]; lipopolysaccharide [PMID 9973430, 10027076, 10223745, 11336536, 11340305, 12818967 and 107 more]; lipoteichoic acid [PMID 23981542]; lopinavir [PMID 17668557]; losartan [PMID 28578904]; luteolin [PMID 24134915]; m-xylene [PMID 15902427, 17993253]; manganese(II) chloride [PMID 23329836]; mebendazole [PMID 20116850]; meclocycline [PMID 20116850]; melamine [PMID 22915474]; mercury dichloride [PMID 36416909]; metformin [PMID 20956498]; methimazole [PMID 23397585]; methionine sulfoximine [PMID 20116850].
CCL2 is affected by methotrexate [PMID 17400583, 27605418]; methoxychlor [PMID 23397585]; methyl methacrylate [PMID 17498896]; methyl salicylate [PMID 36416909]; methylarsonous acid [PMID 16507463, 22108045]; methylmercury chloride [PMID 34089799]; methylmercury compound [PMID 23208443, 23397585]; mevalonic acid [PMID 12117737, 16321392]; microcystin-LR [PMID 33474710, 37342990]; minocycline [PMID 20116850]; mitomycin C [PMID 20002897]; mono(2-ethyl-5-oxohexyl) phthalate [PMID 32015430]; monobenzyl phthalate [PMID 32015430]; montelukast [PMID 16771778]; naloxone [PMID 17084265]; nebivolol [PMID 17310107, 17467819]; nelfinavir [PMID 17668557]; nickel atom [PMID 24840272, 25583101]; nickel dichloride [PMID 17312168, 18437699, 23090859, 25458486, 29355601]; nickel subsulfide [PMID 12760830]; nickel sulfate [PMID 12060402, 15585374, 16100012, 16166746, 16780908, 17374397 and 2 more]; nicotinamide [PMID 14627904]; nimesulide [PMID 17380299]; nitrogen dioxide [PMID 27206323]; nocodazole [PMID 20116850].
CCL2 is affected by organometallic compound [PMID 22173130]; oxalic acid [PMID 24145091, 37414240]; oxytetracycline [PMID 20116850]; ozone [PMID 9458799, 12217210, 12763052, 14754758, 15371095, 16716893 and 15 more]; p-Methoxy-N-methylphenethylamine [PMID 34826398]; palmatine [PMID 20116850]; paracetamol [PMID 21420995, 29067470]; paraquat [PMID 36108500]; parthenolide [PMID 22748497]; pentachlorophenol [PMID 35550411]; pentanal [PMID 26079696]; perfluorooctane-1-sulfonic acid [PMID 32219433]; perfluorooctanoic acid [PMID 37738295]; perindopril [PMID 19840533]; phenethyl caffeate [PMID 16085347]; phenethyl isothiocyanate [PMID 20423518, 23724058]; phenol [PMID 21907259]; phloretin [PMID 24707119]; phorbol 13-acetate 12-myristate [PMID 16376386, 17572062, 17685462, 19063610, 19945525, 20438634 and 5 more]; picolinic acid [PMID 17665966]; pioglitazone [PMID 20847119, 32613381]; piperidines [PMID 10770925, 10843593]; pirinixic acid [PMID 16306350, 19693652]; poly(I:C) [PMID 24056979, 34740670]; poly(ethylene glycol) [PMID 27021274].
CCL2 is affected by polychlorobiphenyl [PMID 23397585]; polymyxin B2 [PMID 21652769, 28555929]; pomalidomide [PMID 15292067]; potassium chromate [PMID 22079256, 22714537]; pravastatin [PMID 20884875]; prednisolone [PMID 20116850, 36416909]; probenecid [PMID 24104198]; probucol [PMID 19967051]; progesterone [PMID 22014880]; propan-2-ol [PMID 22020770]; propanal [PMID 26079696]; propidium [PMID 20116850]; prostaglandin E2 [PMID 16303787, 16784723, 21913898]; prostaglandin I2 [PMID 15302794]; psicose [PMID 17655880]; puromycin [PMID 20116850]; pyrrolidine dithiocarbamate [PMID 11006087, 11961005, 12016129, 16600694]; pyrvinium [PMID 20116850]; quartz [PMID 19836432, 27381660, 32976597]; quercetin [PMID 9292787, 10925121, 16794257, 17103373, 17191019, 17880982 and 11 more]; raloxifene hydrochloride [PMID 14699072, 17006379, 19059307]; ramipril [PMID 15184351]; reactive oxygen species [PMID 14576080]; rebaudioside A [PMID 31655124]; ribavirin [PMID 36416909].
CCL2 is affected by ritonavir [PMID 17668557, 20884875, 26626330]; rofecoxib [PMID 17070997]; roflumilast [PMID 21913898]; rutin [PMID 21756928, 21967610]; salicylic acid [PMID 36416909]; saroglitazar [PMID 32613381]; sarpogrelate [PMID 18235151]; scoparone [PMID 16376386]; silibinin [PMID 24707119]; silicon dioxide [PMID 19073995, 21602193, 22300531, 22431001, 22861000, 23221170 and 10 more]; silver molecular entity [PMID 29632485, 30096344, 30711708, 34601004]; simvastatin [PMID 12117737, 15184351, 15781755, 15824212, 15855201, 16321392 and 9 more]; sirtinol [PMID 20531350]; sodium arsenite [PMID 12016162, 12760830, 15689417, 16507463, 21911445, 22714537 and 7 more]; sodium chlorate [PMID 23408426]; sodium chloride [PMID 23634900]; sodium dichromate [PMID 12760830, 17685462]; sodium dodecyl sulfate [PMID 20713136, 36416909]; sodium stibogluconate [PMID 20102417]; stavudine [PMID 17668557]; steviol [PMID 31655124]; stevioside [PMID 31655124]; styrene [PMID 15212811, 17993253]; succimer [PMID 26378955]; sulfaphenazole [PMID 37414240].
CCL2 is affected by sulfapyridine [PMID 12231210]; sulforaphane [PMID 26833863, 32387680, 35724838]; superoxide [PMID 19158351]; tacrolimus hydrate [PMID 36416909]; tagatose [PMID 19158351]; tamoxifen [PMID 19059307]; telmisartan [PMID 22124178]; temozolomide [PMID 17522861, 31758290]; terbinafine [PMID 16784723]; tert-butyl hydroperoxide [PMID 20847119]; testosterone [PMID 34719554]; tetraphene [PMID 23396138]; tetrathiomolybdate(2-) [PMID 24225134]; thalidomide [PMID 20525221]; thapsigargin [PMID 8764118, 18951912]; theophylline [PMID 18951874]; thioacetamide [PMID 27605418]; thiosemicarbazone [PMID 20931265]; titanium atom [PMID 16392133]; titanium dioxide [PMID 19464567, 19695317, 21259345, 22342292, 23380242, 23557971 and 3 more]; tofacitinib [PMID 22121136, 23968543, 25398374, 36416909]; toluene [PMID 28245982, 36416909]; trans-piceid [PMID 21756928, 21967610]; triamcinolone [PMID 20116850]; tributylstannane [PMID 36319700].
CCL2 is affected by triphenyltin analog [PMID 12788061]; troglitazone [PMID 12468449, 15531761, 19140230, 20847119, 21515302]; tungsten molecular entity [PMID 28666766]; tunicamycin [PMID 22378314]; ursodeoxycholic acid [PMID 21146893, 24312631]; valproic acid [PMID 23179753, 24935251, 25979313, 26272509, 27188386, 29154799]; valsartan [PMID 16705055, 19225232, 28973481]; vanadyl sulfate [PMID 16330358]; vanillin [PMID 36416909]; vemurafenib [PMID 26684239]; vorinostat [PMID 26272509, 27188386]; withaferin A [PMID 20438634]; xylene [PMID 36416909]; zidovudine [PMID 17668557]; zinc oxide [PMID 24746987]; zinc sulfate [PMID 32712770]; ziram [PMID 32712770]; zoledronic acid [PMID 19825521, 24714768].
CCL2 is in a complex with BRD4; CCR2; NFKB1; PPARG; RELA; RORA; STAT1.